Curated chemical-gene interactions, Comparative Toxicogenomics Database
Organism: Homo sapiens

Effects on cell and tissue processes:
- the compound results in increased positive regulation of protein import into nucleus, in MCF-7 Cells (PMID 31566444)
- [the compound results in increased positive regulation of protein import into nucleus] which affects the localization of THRB protein, in MCF-7 Cells (PMID 31566444)

Compound: risarestat (MeSH C051003)
